Signed pathway graph from Reactome. Organism: Homo sapiens.

- H2O activates or gives rise to (+) limit dextrins; Maltose; Maltotriose; D-fructose; alpha-D-Glucose; D-Galactose
- limit dextrins activates or gives rise to (+) Maltotriose; alpha-D-Glucose; Maltose
- Lactose activates or gives rise to (+) alpha-D-Glucose; D-Galactose
- Sugar activates or gives rise to (+) D-fructose; alpha-D-Glucose
- maltase-glucoamylase dimer activates or gives rise to (+) alpha-D-Glucose; Maltose
- sucrase-isomaltase dimer activates or gives rise to (+) Maltose; alpha-D-Glucose
- AMY2A activates or gives rise to (+) Maltotriose
- Maltotriose activates or gives rise to (+) alpha-D-Glucose; Maltose
- Maltose activates or gives rise to (+) alpha-D-Glucose
- Trehalose activates or gives rise to (+) alpha-D-Glucose
- UniProt:O43280 TREH subunit 24 556 24-556 activates or gives rise to (+) alpha-D-Glucose
- lactase-phlorizin hydrolase dimer activates or gives rise to (+) D-Galactose

Genes (2): AMY2A, TREH

Pathway: Digestion of dietary carbohydrate